One subsystem of papla-GEM, a genome-scale metabolic model of Papiliotrema laurentii: 16 reactions and 31 genes.

1. 4-aminobutyrate transaminase, EC 2.6.1.19
   2-oxoglutarate + gamma-aminobutyrate => L-glutamate + succinic semialdehyde  (cytoplasm)
   Genes: PAPLA_02875

2. acetyl-CoA synthetase, EC 6.2.1.1
   acetate + ATP + CoA => acetyl-CoA + AMP + diphosphate  (cytoplasm)
   Genes: PAPLA_05332

3. acetyl-CoA C-acetyltransferase, EC 2.3.1.9
   2 acetyl-CoA => acetoacetyl-CoA + CoA  (cytoplasm)
   Genes: PAPLA_00899 or PAPLA_01492 or PAPLA_01644

4. acetyl-CoA carboxylase, reaction, EC 6.3.4.14
   acetyl-CoA + ATP + bicarbonate => ADP + H+ + malonyl-CoA + phosphate  (cytoplasm)
   Genes: PAPLA_00589 and PAPLA_05972

5. acetyl-CoA synthetase, EC 6.2.1.1
   acetate + ATP + CoA => acetyl-CoA + AMP + diphosphate  (mitochondrion)
   Genes: PAPLA_05332

6. acetyl-CoA C-acetyltransferase, EC 2.3.1.9
   2 acetyl-CoA => acetoacetyl-CoA + CoA  (mitochondrion)
   Genes: PAPLA_00899 or PAPLA_01492 or PAPLA_01644

7. acetyl-Coa carboxylase, EC 6.3.4.14, 6.4.1.2
   acetyl-CoA + ATP + bicarbonate => ADP + H+ + malonyl-CoA + phosphate  (mitochondrion)
   Genes: PAPLA_05972

8. acetyl-CoA synthetase nuclear, EC 6.2.1.1
   acetate + ATP + CoA => acetyl-CoA + AMP + diphosphate  (nucleus)
   Genes: PAPLA_05332

9. itaconate-CoA ligase (ADP-forming), EC 6.2.1.5
   ATP + CoA + itaconate <=> ADP + itaconyl-CoA + phosphate  (mitochondrion)
   Genes: PAPLA_05311 and PAPLA_00410

10. L-lactaldehyde:NADP+ 1-oxidoreductase, EC 1.1.1.-, 1.1.1.21, 1.1.1.265, 1.1.1.283
   H+ + methylglyoxal + NADPH => (S)-lactaldehyde + NADP(+)  (cytoplasm)
   Genes: PAPLA_00107 or PAPLA_00155 or PAPLA_01202 or PAPLA_01753 or PAPLA_02343 or PAPLA_03365 or PAPLA_03526 or PAPLA_03552 or PAPLA_04010 or PAPLA_04731 or PAPLA_06040

11. pyruvate dehydrogenase, EC 1.2.4.1, 1.8.1.4, 2.3.1.12
   CoA + NAD + pyruvate => acetyl-CoA + CO2 + NADH  (mitochondrion)
   Genes: PAPLA_04542 or (PAPLA_04816 and PAPLA_02580 and PAPLA_02484 and PAPLA_00369 and PAPLA_00369) or PAPLA_02883

12. tetrahydrofolate aminomethyltransferase, EC 1.4.4.2, 1.8.1.4, 2.1.2.10
   5,10-methenyl-THF + H2O => 5-formyltetrahydrofolic acid + H+  (mitochondrion)
   Genes: PAPLA_06127 and PAPLA_02484 and PAPLA_00539

13. glycine-cleavage complex (lipoamide), EC 1.2.4.2, 1.4.4.2, 1.8.1.4, 2.1.2.10, 2.3.1.61
   dihydrolipoamide + NAD => H+ + lipoamide + NADH  (mitochondrion)
   Genes: (PAPLA_03685 and PAPLA_02484 and PAPLA_01932) or PAPLA_03721 or (PAPLA_03685 and PAPLA_02484 and PAPLA_01932) or PAPLA_03721 or PAPLA_01932 or PAPLA_03721

14. oxoglutarate dehydrogenase (lipoamide), EC 1.2.4.2, 1.8.1.4, 2.3.1.61
   2-oxoglutarate + H+ + lipoamide => CO2 + S(8)-succinyldihydrolipoamide  (mitochondrion)
   Genes: (PAPLA_03685 and PAPLA_02484 and PAPLA_01932) or PAPLA_03721

15. oxoglutarate dehydrogenase (dihydrolipoamide S-succinyltransferase), EC 1.2.4.2, 1.8.1.4, 2.3.1.61
   CoA + S(8)-succinyldihydrolipoamide => dihydrolipoamide + succinyl-CoA  (mitochondrion)
   Genes: (PAPLA_03685 and PAPLA_02484 and PAPLA_01932) or PAPLA_03721

16. succinate-CoA ligase (ADP-forming), EC 6.2.1.5
   ADP + phosphate + succinyl-CoA => ATP + CoA + succinate  (mitochondrion)
   Genes: PAPLA_05311 and PAPLA_00410

Genes: PAPLA_02875, PAPLA_00899, PAPLA_01492, PAPLA_01644, PAPLA_05972, PAPLA_00589, PAPLA_05332, PAPLA_03685, PAPLA_02484, PAPLA_01932, PAPLA_03721, PAPLA_05311, PAPLA_00410, PAPLA_00107, PAPLA_00155, PAPLA_01202, PAPLA_01753, PAPLA_02343, PAPLA_03365, PAPLA_03526, PAPLA_03552, PAPLA_04010, PAPLA_04731, PAPLA_06040, PAPLA_04542, PAPLA_04816, PAPLA_02580, PAPLA_00369, PAPLA_02883, PAPLA_06127, PAPLA_00539

Subsystem: Propanoate metabolism